Pathway: Ketone body metabolism
Organism: Homo sapiens
SIGNOR pathway: SIGNOR-KBM

Causal relations, from stimulus to outcome:
1. ACAT1 (Acetyl-CoA acetyltransferase, mitochondrial) down-regulates the quantity of acetoacetyl-CoA(4-) (small molecule) by chemical modification.
  Evidence (PMID 31268215; Homo sapiens): The mitochondrial acetoacetyl‐CoA thiolase (commonly known as β‐ketothiolase [T2]; EC 2.3.1.9; encoded by the ACAT1 gene) is a ubiquitous and important enzyme for ketone body synthesis and degradation as well as in isoleucine catabolismIn the biosynthetic direction, thiolases catalyze the formation of a carbon‐carbon bond through a Claisen condensation mechanism (from two acetyl‐CoA molecules) and in the reverse, degradative direction a C‐C bond is broken through thiolysis (in the presence of CoA), resulting in chain shortening of the acyl chain by two carbon atoms (in case the substrate is an unbranched acyl chain) or by three atoms (in case the substrate is a 2‐methyl‐branched acyl chain), such as for example catalyzed by the T2
2. ACAT1 up-regulates the quantity of acetyl-CoA(4-) (small molecule) by chemical modification.
  Evidence (PMID 31268215; Homo sapiens): The mitochondrial acetoacetyl‐CoA thiolase (commonly known as β‐ketothiolase [T2]; EC 2.3.1.9; encoded by the ACAT1 gene) is a ubiquitous and important enzyme for ketone body synthesis and degradation as well as in isoleucine catabolismIn the biosynthetic direction, thiolases catalyze the formation of a carbon‐carbon bond through a Claisen condensation mechanism (from two acetyl‐CoA molecules) and in the reverse, degradative direction a C‐C bond is broken through thiolysis (in the presence of CoA), resulting in chain shortening of the acyl chain by two carbon atoms (in case the substrate is an unbranched acyl chain) or by three atoms (in case the substrate is a 2‐methyl‐branched acyl chain), such as for example catalyzed by the T2
3. ACAT1 down-regulates the quantity of coenzyme A(4-) (small molecule) by chemical modification.
  Evidence (PMID 31268215; Homo sapiens): The mitochondrial acetoacetyl‐CoA thiolase (commonly known as β‐ketothiolase [T2]; EC 2.3.1.9; encoded by the ACAT1 gene) is a ubiquitous and important enzyme for ketone body synthesis and degradation as well as in isoleucine catabolismIn the biosynthetic direction, thiolases catalyze the formation of a carbon‐carbon bond through a Claisen condensation mechanism (from two acetyl‐CoA molecules) and in the reverse, degradative direction a C‐C bond is broken through thiolysis (in the presence of CoA), resulting in chain shortening of the acyl chain by two carbon atoms (in case the substrate is an unbranched acyl chain) or by three atoms (in case the substrate is a 2‐methyl‐branched acyl chain), such as for example catalyzed by the T2
4. ACAT1 up-regulates the quantity of acetoacetyl-CoA(4-) (small molecule) as its precursor.
  Evidence (PMID 31268215; Homo sapiens): The mitochondrial acetoacetyl‐CoA thiolase (commonly known as β‐ketothiolase [T2]; EC 2.3.1.9; encoded by the ACAT1 gene) is a ubiquitous and important enzyme for ketone body synthesis and degradation as well as in isoleucine catabolismIn the biosynthetic direction, thiolases catalyze the formation of a carbon‐carbon bond through a Claisen condensation mechanism (from two acetyl‐CoA molecules) and in the reverse, degradative direction a C‐C bond is broken through thiolysis (in the presence of CoA), resulting in chain shortening of the acyl chain by two carbon atoms (in case the substrate is an unbranched acyl chain) or by three atoms (in case the substrate is a 2‐methyl‐branched acyl chain), such as for example catalyzed by the T2
5. ACAT1 down-regulates the quantity of acetyl-CoA(4-) (small molecule) by chemical modification.
  Evidence (PMID 31268215; Homo sapiens): The mitochondrial acetoacetyl‐CoA thiolase (commonly known as β‐ketothiolase [T2]; EC 2.3.1.9; encoded by the ACAT1 gene) is a ubiquitous and important enzyme for ketone body synthesis and degradation as well as in isoleucine catabolismIn the biosynthetic direction, thiolases catalyze the formation of a carbon‐carbon bond through a Claisen condensation mechanism (from two acetyl‐CoA molecules) and in the reverse, degradative direction a C‐C bond is broken through thiolysis (in the presence of CoA), resulting in chain shortening of the acyl chain by two carbon atoms (in case the substrate is an unbranched acyl chain) or by three atoms (in case the substrate is a 2‐methyl‐branched acyl chain), such as for example catalyzed by the T2
6. ACAT1 up-regulates the quantity of coenzyme A(4-) (small molecule) as its precursor.
  Evidence (PMID 31268215; Homo sapiens): The mitochondrial acetoacetyl‐CoA thiolase (commonly known as β‐ketothiolase [T2]; EC 2.3.1.9; encoded by the ACAT1 gene) is a ubiquitous and important enzyme for ketone body synthesis and degradation as well as in isoleucine catabolismIn the biosynthetic direction, thiolases catalyze the formation of a carbon‐carbon bond through a Claisen condensation mechanism (from two acetyl‐CoA molecules) and in the reverse, degradative direction a C‐C bond is broken through thiolysis (in the presence of CoA), resulting in chain shortening of the acyl chain by two carbon atoms (in case the substrate is an unbranched acyl chain) or by three atoms (in case the substrate is a 2‐methyl‐branched acyl chain), such as for example catalyzed by the T2
7. HMGCL (Hydroxymethylglutaryl-CoA lyase, mitochondrial) down-regulates the quantity of (3S)-3-hydroxy-3-methylglutaryl-CoA (small molecule) by chemical modification.
  Evidence (PMID 8617516; Homo sapiens): 3-hydroxy-3-methylglutaryl CoA lyase (HL, EC 4.1.3.4) catalyzes the cleavage of 3-hydroxy-3-methylglutaryl CoA to acetoacetic acid and acetyl CoA, the final reaction of both ketogenesis and leucine catabolism.
8. HMGCL up-regulates the quantity of acetoacetic acid (small molecule) by chemical modification.
  Evidence (PMID 8617516; Homo sapiens): 3-hydroxy-3-methylglutaryl CoA lyase (HL, EC 4.1.3.4) catalyzes the cleavage of 3-hydroxy-3-methylglutaryl CoA to acetoacetic acid and acetyl CoA, the final reaction of both ketogenesis and leucine catabolism.
9. HMGCL up-regulates the quantity of acetyl-CoA(4-) (small molecule) by chemical modification.
  Evidence (PMID 8617516; Homo sapiens): 3-hydroxy-3-methylglutaryl CoA lyase (HL, EC 4.1.3.4) catalyzes the cleavage of 3-hydroxy-3-methylglutaryl CoA to acetoacetic acid and acetyl CoA, the final reaction of both ketogenesis and leucine catabolism.
10. HMGCS2 (Hydroxymethylglutaryl-CoA synthase, mitochondrial) down-regulates the quantity of acetyl-CoA(4-) (small molecule) by chemical modification.
  Evidence (PMID 11479731; Homo sapiens): Mitochondrial 3-hydroxy-3-methylglutaryl-CoA synthase (mHMGS: EC 4.1.3.5) catalyses the first step of ketogenesis from acetyl-CoA and acetoacetyl-CoA and is considered to be the main control step in ketogenesis (Hegardt 1999).
11. HMGCS2 down-regulates the quantity of acetoacetyl-CoA(4-) (small molecule) by chemical modification.
  Evidence (PMID 11479731; Homo sapiens): Mitochondrial 3-hydroxy-3-methylglutaryl-CoA synthase (mHMGS: EC 4.1.3.5) catalyses the first step of ketogenesis from acetyl-CoA and acetoacetyl-CoA and is considered to be the main control step in ketogenesis (Hegardt 1999).
12. HMGCS2 up-regulates the quantity of coenzyme A(4-) (small molecule) by chemical modification.
  Evidence (PMID 11479731; Homo sapiens): Mitochondrial 3-hydroxy-3-methylglutaryl-CoA synthase (mHMGS: EC 4.1.3.5) catalyses the first step of ketogenesis from acetyl-CoA and acetoacetyl-CoA and is considered to be the main control step in ketogenesis (Hegardt 1999).
13. HMGCS2 up-regulates the quantity of (3S)-3-hydroxy-3-methylglutaryl-CoA (small molecule) by chemical modification.
  Evidence (PMID 11479731; Homo sapiens): Mitochondrial 3-hydroxy-3-methylglutaryl-CoA synthase (mHMGS: EC 4.1.3.5) catalyses the first step of ketogenesis from acetyl-CoA and acetoacetyl-CoA and is considered to be the main control step in ketogenesis (Hegardt 1999).
14. OXCT1 (Succinyl-CoA:3-ketoacid coenzyme A transferase 1, mitochondrial) down-regulates the quantity of acetoacetic acid (small molecule) by chemical modification.
  Evidence (PMID 10964512; Homo sapiens): Succinyl-CoA:3-ketoacid-CoA transferase (SCOT2 ; EC 2.8.3.5), a mitochondrial homodimer essential for ketone body utilization, catalyzes the activation of acetoacetate to acetoacetyl-CoA.
15. OXCT1 down-regulates the quantity of succinyl-CoA(5-) (small molecule) by chemical modification.
  Evidence (PMID 10964512; Homo sapiens): Succinyl-CoA:3-ketoacid-CoA transferase (SCOT2 ; EC 2.8.3.5), a mitochondrial homodimer essential for ketone body utilization, catalyzes the activation of acetoacetate to acetoacetyl-CoA.
16. OXCT1 up-regulates the quantity of acetoacetyl-CoA(4-) (small molecule) by chemical modification.
  Evidence (PMID 10964512; Homo sapiens): Succinyl-CoA:3-ketoacid-CoA transferase (SCOT2 ; EC 2.8.3.5), a mitochondrial homodimer essential for ketone body utilization, catalyzes the activation of acetoacetate to acetoacetyl-CoA.
17. BDH1 (D-beta-hydroxybutyrate dehydrogenase, mitochondrial) down-regulates the quantity of acetoacetic acid (small molecule) by chemical modification.
  Evidence (PMID 40562122; Homo sapiens): β-Hydroxybutyrate dehydrogenase 1 (BDH1), a short-chain dehydrogenase located in the inner mitochondrial membrane, has been extensively studied for its critical role in ketone body metabolism. BDH1 catalyzes the interconversion between beta-hydroxybutyric acid (β-HB) and acetoacetic acid (AcAc)
18. BDH1 up-regulates the quantity of acetoacetic acid (small molecule) by chemical modification.
  Evidence (PMID 40562122; Homo sapiens): β-Hydroxybutyrate dehydrogenase 1 (BDH1), a short-chain dehydrogenase located in the inner mitochondrial membrane, has been extensively studied for its critical role in ketone body metabolism. BDH1 catalyzes the interconversion between beta-hydroxybutyric acid (β-HB) and acetoacetic acid (AcAc)
19. AACS (Acetoacetyl-CoA synthetase) down-regulates the quantity of coenzyme A(4-) (small molecule) by chemical modification.
  Evidence (PMID 37356666; Homo sapiens): Acetoacetyl-CoA synthetase (AACS) is the key enzyme in the anabolic utilization of ketone bodies (KBs) for denovo lipid synthesis, a process that bypasses citrate and ATP citrate lyase. Acetoacetyl-CoA (AcAc-CoA) synthetase (AACS) (AcAc-CoA ligase, Enzyme Commission no.: 6.2.1.16) is a cytosolic lipogenic enzyme found in many tissues involved in lipid synthesis (1, 2, 3, 4, 5, 6, 7, 8, 9, 10, 11). It catalyzes the coupling of acetoacetate (AcAc), one of the ketone bodies (KBs), to CoA in the reaction shown below to produce cytosolic AcAc-CoA.
20. AACS up-regulates the quantity of acetoacetyl-CoA(4-) (small molecule) by chemical modification.
  Evidence (PMID 37356666; Homo sapiens): Acetoacetyl-CoA synthetase (AACS) is the key enzyme in the anabolic utilization of ketone bodies (KBs) for denovo lipid synthesis, a process that bypasses citrate and ATP citrate lyase. Acetoacetyl-CoA (AcAc-CoA) synthetase (AACS) (AcAc-CoA ligase, Enzyme Commission no.: 6.2.1.16) is a cytosolic lipogenic enzyme found in many tissues involved in lipid synthesis (1, 2, 3, 4, 5, 6, 7, 8, 9, 10, 11). It catalyzes the coupling of acetoacetate (AcAc), one of the ketone bodies (KBs), to CoA in the reaction shown below to produce cytosolic AcAc-CoA.
21. HMGCLL1 (3-hydroxy-3-methylglutaryl-CoA lyase, cytoplasmic) up-regulates the quantity of acetyl-CoA(4-) (small molecule) by chemical modification.
  Evidence (PMID 31817290; Homo sapiens): There are three human enzymes with HMG-CoA lyase activity that are able to synthesize ketone bodies in different subcellular compartments. The mitochondrial HMG-CoA lyase was the first to be described, and catalyzes the cleavage of 3-hydroxy-3-methylglutaryl CoA to acetoacetate and acetyl-CoA, the common final step in ketogenesis and leucine catabolism.
22. BDH2 (Dehydrogenase/reductase SDR family member 6) down-regulates the quantity of (R)-3-hydroxybutyrate (small molecule) by chemical modification.
  Evidence (PMID 16380372; Homo sapiens): Human DHRS6 is a previously uncharacterized member of the short chain dehydrogenases/reductase family and displays significant homologies to bacterial hydroxybutyrate dehydrogenases. Substrate screening reveals sole NAD+-dependent conversion of (R)-hydroxybutyrate to acetoacetate with Km values of about 10 mm, consistent with plasma levels of circulating ketone bodies in situations of starvation or ketoacidosis.
23. OXCT2 (Succinyl-CoA:3-ketoacid coenzyme A transferase 2, mitochondrial) down-regulates the quantity of acetoacetic acid (small molecule) by chemical modification.
  Evidence (PMID 10964512; Homo sapiens): Succinyl-CoA:3-ketoacid-CoA transferase (SCOT2 ; EC 2.8.3.5), a mitochondrial homodimer essential for ketone body utilization, catalyzes the activation of acetoacetate to acetoacetyl-CoA.
24. OXCT2 down-regulates the quantity of succinyl-CoA(5-) (small molecule) by chemical modification.
  Evidence (PMID 10964512; Homo sapiens): Succinyl-CoA:3-ketoacid-CoA transferase (SCOT2 ; EC 2.8.3.5), a mitochondrial homodimer essential for ketone body utilization, catalyzes the activation of acetoacetate to acetoacetyl-CoA.
25. OXCT2 up-regulates the quantity of acetoacetyl-CoA(4-) (small molecule) by chemical modification.
  Evidence (PMID 10964512; Homo sapiens): Succinyl-CoA:3-ketoacid-CoA transferase (SCOT2 ; EC 2.8.3.5), a mitochondrial homodimer essential for ketone body utilization, catalyzes the activation of acetoacetate to acetoacetyl-CoA.
26. ACSS3 (Acyl-CoA synthetase short-chain family member 3, mitochondrial) down-regulates the quantity of coenzyme A(4-) (small molecule) by chemical modification.
  Evidence (PMID 10843999): The gene encodes acetyl-CoA synthetase (ACS), the cytosolic enzyme that activates acetate so that it can be used for lipid synthesis or for energy generation.  The recombinant enzyme produced acetyl-CoA from acetate in a reaction that required ATP.
27. ACSS3 up-regulates the quantity of acetyl-CoA(4-) (small molecule) by chemical modification.
  Evidence (PMID 10843999): The gene encodes acetyl-CoA synthetase (ACS), the cytosolic enzyme that activates acetate so that it can be used for lipid synthesis or for energy generation.  The recombinant enzyme produced acetyl-CoA from acetate in a reaction that required ATP.
28. acetoacetic acid (small molecule) up-regulates the quantity of acetoacetyl-CoA(4-) (small molecule) as its precursor.
  Evidence (PMID 10964512; Homo sapiens): Succinyl-CoA:3-ketoacid-CoA transferase (SCOT2 ; EC 2.8.3.5), a mitochondrial homodimer essential for ketone body utilization, catalyzes the activation of acetoacetate to acetoacetyl-CoA.
29. (3S)-3-hydroxy-3-methylglutaryl-CoA (small molecule) up-regulates the quantity of acetoacetic acid (small molecule) as its precursor.
  Evidence (PMID 8617516; Homo sapiens): 3-hydroxy-3-methylglutaryl CoA lyase (HL, EC 4.1.3.4) catalyzes the cleavage of 3-hydroxy-3-methylglutaryl CoA to acetoacetic acid and acetyl CoA, the final reaction of both ketogenesis and leucine catabolism.
30. acetoacetyl-CoA(4-) (small molecule) up-regulates the quantity of acetyl-CoA(4-) (small molecule) as its precursor.
  Evidence (PMID 31268215; Homo sapiens): The mitochondrial acetoacetyl‐CoA thiolase (commonly known as β‐ketothiolase [T2]; EC 2.3.1.9; encoded by the ACAT1 gene) is a ubiquitous and important enzyme for ketone body synthesis and degradation as well as in isoleucine catabolismIn the biosynthetic direction, thiolases catalyze the formation of a carbon‐carbon bond through a Claisen condensation mechanism (from two acetyl‐CoA molecules) and in the reverse, degradative direction a C‐C bond is broken through thiolysis (in the presence of CoA), resulting in chain shortening of the acyl chain by two carbon atoms (in case the substrate is an unbranched acyl chain) or by three atoms (in case the substrate is a 2‐methyl‐branched acyl chain), such as for example catalyzed by the T2
31. acetoacetyl-CoA(4-) (small molecule) up-regulates the quantity of (3S)-3-hydroxy-3-methylglutaryl-CoA (small molecule) as its precursor.
  Evidence (PMID 11479731; Homo sapiens): Mitochondrial 3-hydroxy-3-methylglutaryl-CoA synthase (mHMGS: EC 4.1.3.5) catalyses the first step of ketogenesis from acetyl-CoA and acetoacetyl-CoA and is considered to be the main control step in ketogenesis (Hegardt 1999).
32. coenzyme A(4-) (small molecule) up-regulates the quantity of acetyl-CoA(4-) (small molecule) as its precursor.
  Evidence (PMID 10843999): The gene encodes acetyl-CoA synthetase (ACS), the cytosolic enzyme that activates acetate so that it can be used for lipid synthesis or for energy generation.  The recombinant enzyme produced acetyl-CoA from acetate in a reaction that required ATP.
33. coenzyme A(4-) (small molecule) up-regulates the quantity of acetoacetyl-CoA(4-) (small molecule) as its precursor.
  Evidence (PMID 37356666; Homo sapiens): Acetoacetyl-CoA synthetase (AACS) is the key enzyme in the anabolic utilization of ketone bodies (KBs) for denovo lipid synthesis, a process that bypasses citrate and ATP citrate lyase. Acetoacetyl-CoA (AcAc-CoA) synthetase (AACS) (AcAc-CoA ligase, Enzyme Commission no.: 6.2.1.16) is a cytosolic lipogenic enzyme found in many tissues involved in lipid synthesis (1, 2, 3, 4, 5, 6, 7, 8, 9, 10, 11). It catalyzes the coupling of acetoacetate (AcAc), one of the ketone bodies (KBs), to CoA in the reaction shown below to produce cytosolic AcAc-CoA.
34. acetyl-CoA(4-) (small molecule) up-regulates the quantity of coenzyme A(4-) (small molecule) as its precursor.
  Evidence (PMID 19524112; Homo sapiens): The biosynthetic enzyme, aspartate-N-acetyltransferase (Asp-NAT; EC 2.3.1.17) is a CNS specific enzyme that catalyzes the transfer of acetate from acetyl-CoA to L-aspartate forming NAA.
35. acetyl-CoA(4-) (small molecule) up-regulates the quantity of (3S)-3-hydroxy-3-methylglutaryl-CoA (small molecule) as its precursor.
  Evidence (PMID 11479731; Homo sapiens): Mitochondrial 3-hydroxy-3-methylglutaryl-CoA synthase (mHMGS: EC 4.1.3.5) catalyses the first step of ketogenesis from acetyl-CoA and acetoacetyl-CoA and is considered to be the main control step in ketogenesis (Hegardt 1999).
36. succinyl-CoA(5-) (small molecule) up-regulates the quantity of coenzyme A(4-) (small molecule) as its precursor.
  Evidence (PMID 33148467): The acyl-CoA thioesterase (ACOT) family catalyses the hydrolysis of acyl-CoA thioesters to their corresponding non-esterified fatty acid and coenzyme A (CoA).

Genes: AACS, ACAT1, ACSS3, BDH1, BDH2, HMGCL, HMGCLL1, HMGCS2, OXCT1, OXCT2